IFT81 (Homo sapiens): relations recorded in Comparative Toxicogenomics Database
This database curates links between chemicals and genes. Its gene-to-gene pairs are inferred by rule, often only because both genes are linked to the same chemical, so the cited papers may not show a direct effect.

IFT81 has its state changed by AQP7 [PMID 11972053, 32406909]; AQP9 [PMID 11972053, 19341753, 32406909]; AS3MT [PMID 28537708, 32406909]; CTSL [PMID 23968587, 32406909]; GSTO1 [PMID 16930657, 32406909]; PNP [PMID 12928150, 19248796, 32406909]; SLCO1B1 [PMID 16479312, 32406909].
IFT81 is affected by (-)-epigallocatechin 3-gallate [PMID 22079256]; 17beta-estradiol [PMID 22574217]; 4,4'-sulfonyldiphenol [PMID 31601247]; Selenium [PMID 19244175]; Vitamin E [PMID 19244175]; aflatoxin M1 [PMID 30928695]; all-trans-retinoic acid [PMID 33167477]; aristolochic acid A [PMID 33212167]; arsenite(3-) [PMID 32406909]; benzo[a]pyrene [PMID 27901495]; chromium(6+) [PMID 30690063]; cobalt dichloride [PMID 19376846, 24386269]; copper(II) sulfate [PMID 19549813]; cyclosporin A [PMID 25562108]; dimethyl sulfoxide [PMID 24834073]; methylmercury chloride [PMID 28001369]; perfluorooctane-1-sulfonic acid [PMID 27153767]; potassium chromate [PMID 22079256, 22714537]; sunitinib [PMID 31533062]; urethane [PMID 28818685]; valproic acid [PMID 25979313, 29154799]; zoledronic acid [PMID 20977926].
IFT81 is in a complex with G3BP1.